# LAF177-LAF331 complex

Organism: Homo sapiens
Source: CORUM
Purification: pull down
Reference: PMID 22036712

The phosphatase activity of the laf177–laf331 and laf177–laf317 complexes was found to be lower than that of laf177 (PMID:22036712). LAF177 (O95278-7) and LAF331 (O95278-1) are splice variants of EPM2A.

Subunits (1):
- EPM2A (EPM2A glucan phosphatase, laforin): Laforin
